A compound

Properties
Formula: C9H14N3O8P(C5H8O6PR)n(C5H8O6PR)n

Reactions
this compound + L-Lysine + ATP <=> [tRNA(Ile2)]-lysidine34 + AMP + Diphosphate + H2O (R09597, EC 6.3.4.19)
ATP + Agmatine + this compound + H2O <=> [tRNA(Ile2)]-2-agmatinylcytidine34 + AMP + 2 Orthophosphate (R10496, EC 6.3.4.22)

The compound described above: [tRNA(Ile2)]-cytidine34
KEGG compound C19722

Cross-references
PubChem: 135626189
